A compound

Properties:
Formula: C39H69N2O21SR

Reactions:
UDP-N-acetyl-D-galactosamine + Lactosylceramide sulfate <=> UDP + this compound (R12962, EC 2.4.1.92)
this compound + H2O <=> Lactosylceramide sulfate + N-Acetyl-D-galactosamine (R12963, EC 3.2.1.52)

Pathways:
Sphingolipid metabolism (map00600)
Metabolic pathways (map01100)

Classification:
Lipids > SP  Sphingolipids > SP06 Acidic glycosphingolipids > SP0602 Sulfoglycosphingolipids (sulfatides)

The compound described above: Gangliotriaosylceramide-II3 sulfate
KEGG compound C22467
Also called: SM2a

Cross-references:
PubChem: 497619826
